(E)-cinnamate + NADPH + ATP + H(+) = (E)-cinnamaldehyde + AMP + diphosphate + NADP(+)
Rhea reaction RHEA:68872

Participants:
- (E)-cinnamate [trans-cinnamate]: CHEBI:15669; formula C9H7O2, charge -1; SMILES O=C([O-])/C=C/c1ccccc1
- NADPH [NADPH(4−)]: CHEBI:57783; formula C21H26N7O17P3, charge -4; SMILES NC(=O)C1=CN([C@@H]2O[C@H](COP(=O)([O-])OP(=O)([O-])OC[C@H]3O[C@@H](n4cnc5c(N)ncnc54)[C@H](OP(=O)([O-])[O-])[C@@H]3O)[C@@H](O)[C@H]2O)C=CC1
- ATP [ATP(4−)]: CHEBI:30616; formula C10H12N5O13P3, charge -4; SMILES Nc1ncnc2c1ncn2[C@@H]1O[C@H](COP(=O)([O-])OP(=O)([O-])OP(=O)([O-])[O-])[C@@H](O)[C@H]1O
- H(+) [hydron]: CHEBI:15378; formula H, charge 1; SMILES [H+]
- (E)-cinnamaldehyde: CHEBI:16731; formula C9H8O, charge 0; SMILES O=C/C=C/c1ccccc1
- AMP [adenosine 5'-monophosphate(2−)]: CHEBI:456215; formula C10H12N5O7P, charge -2; SMILES Nc1ncnc2c1ncn2[C@@H]1O[C@H](COP(=O)([O-])[O-])[C@@H](O)[C@H]1O
- diphosphate [diphosphate(3−)]: CHEBI:33019; formula HO7P2, charge -3; SMILES O=P([O-])([O-])OP(=O)([O-])O
- NADP(+) [NADP(3−)]: CHEBI:58349; formula C21H25N7O17P3, charge -3; SMILES NC(=O)c1ccc[n+]([C@@H]2O[C@H](COP(=O)([O-])OP(=O)([O-])OC[C@H]3O[C@@H](n4cnc5c(N)ncnc54)[C@H](OP(=O)([O-])[O-])[C@@H]3O)[C@@H](O)[C@H]2O)c1
Reaction SMILES (left to right): O=C([O-])/C=C/C1=CC=CC=C1.NC1=NC=NC2=C1N=CN2[C@@H]1O[C@H](COP(=O)([O-])OP(=O)([O-])OP(=O)([O-])[O-])[C@@H](O)[C@H]1O.NC(=O)C1=CN([C@@H]2O[C@H](COP(=O)([O-])OP(=O)([O-])OC[C@H]3O[C@@H](N4C=NC5=C4N=CN=C5N)[C@H](OP(=O)([O-])[O-])[C@@H]3O)[C@@H](O)[C@H]2O)C=CC1.[H+]>>O=C/C=C/C1=CC=CC=C1.NC1=NC=NC2=C1N=CN2[C@@H]1O[C@H](COP(=O)([O-])[O-])[C@@H](O)[C@H]1O.O=P([O-])([O-])OP(=O)([O-])O.NC(=O)C1=CC=C[N+]([C@@H]2O[C@H](COP(=O)([O-])OP(=O)([O-])OC[C@H]3O[C@@H](N4C=NC5=C4N=CN=C5N)[C@H](OP(=O)([O-])[O-])[C@@H]3O)[C@@H](O)[C@H]2O)=C1
Status: approved, chemically balanced.
Gene Ontology function: GO:0047683 aryl-aldehyde dehydrogenase (NADP+) activity
Specific form of: an aromatic aldehyde + AMP + diphosphate + NADP(+) = an aromatic carboxylate + NADPH + ATP + H(+) (RHEA:19229)

Enzymes curated in Swiss-Prot (1 proteins, 1 organisms):
- Neurospora crassa (strain ATCC 24698 / 74-OR23-1A / CBS 708.71 / DSM 1257 / FGSC 987): NCU05000, Carboxylic acid reductase (Q7RW48; physiological direction left-to-right; experimental; PMID:27917101)

Literature: PMID:27917101
